Complex: CAV3-DAG1 complex
Species: Homo sapiens
Database: CORUM
Description: Caveolin-3 can effectively block the interaction of dystrophin with beta-dystroglycan.
Synonyms: Beta-dystroglycan-caveolin-3 complex
Functions: plasma membrane; protein-containing complex assembly
Disease: DAG1 is involved in muscular dystrophy and cardiomyopathy (PMID:15117830).
Cell line: muscle
Purification: coimmunoprecipitation; cosedimentation through density gradient; pull down
Reference: PMID 10988290

Subunits (2):
- DAG1 (dystroglycan 1): Dystroglycan 1
- CAV3 (caveolin 3): Caveolin-3
